An enzyme

Reaction
* 9-cis-beta-carotene + O2 = 9-cis-10'-apo-beta-carotenal + beta-ionone

Reactions in KEGG
* 9-cis-beta-Carotene + Oxygen <=> 9-cis-10'-Apo-beta-carotenal + beta-Ionone (R10557)

Substrates
* 9-cis-beta-carotene; O2

Products
* 9-cis-10'-apo-beta-carotenal; beta-ionone

Pathways
* Carotenoid biosynthesis (map00906)
* Biosynthesis of secondary metabolites (map01110)

Name of this enzyme: 9-cis-beta-carotene 9',10'-cleaving dioxygenase
EC 1.13.11.68
Class: Oxidoreductases > Acting on single donors with incorporation of molecular oxygen (oxygenases) > With incorporation of two atoms of oxygen
Systematic name: 9-cis-beta-carotene:oxygen oxidoreductase (9',10'-cleaving)
Also called: CCD7 (gene name); MAX3 (gene name); NCED7 (gene name)

Comment
* Requires Fe2+. The enzyme participates in a pathway leading to biosynthesis of strigolactones, plant hormones involved in promotion of symbiotic associations known as arbuscular mycorrhiza.

Orthologs
* 9-cis-beta-carotene 9',10'-cleaving dioxygenase (CCD7, K17912): Arabidopsis CCD7

History
* EC 1.13.11.68 created 2012

References
* Booker J et al. MAX3/CCD7 is a carotenoid cleavage dioxygenase required for the synthesis of a novel plant signaling molecule. Curr Biol 14:1232-8 (2004) PMID:15268852
* Alder A et al. The path from beta-carotene to carlactone, a strigolactone-like plant hormone. Science 335:1348-51 (2012) PMID:22422982
